# succinyl-CoA:L-homoserine O-succinyltransferase
KEGG reaction R01777

Equation:
Succinyl-CoA + L-Homoserine <=> CoA + O-Succinyl-L-homoserine

Compounds:
  CoA (C00010, C21H36N7O16P3S)
  Succinyl-CoA (C00091, C25H40N7O19P3S)
  L-Homoserine (C00263, C4H9NO3)
  O-Succinyl-L-homoserine (C01118, C8H13NO6)

Substrate-product pairs:
  CoA / Succinyl-CoA (RC00004)
  L-Homoserine / O-Succinyl-L-homoserine (RC00041)

Pathways:
  Cysteine and methionine metabolism (map00270)
  Sulfur metabolism (map00920)
  Metabolic pathways (map01100)
  Biosynthesis of secondary metabolites (map01110)
  Microbial metabolism in diverse environments (map01120)
  Biosynthesis of amino acids (map01230)

Modules:
  Methionine biosynthesis, aspartate => homoserine => methionine (M00017)

Enzymes:
  homoserine O-succinyltransferase (EC 2.3.1.46)

Orthologs:
  homoserine O-acetyltransferase/O-succinyltransferase (metX, K00641): budding yeast MET2
  homoserine O-succinyltransferase/O-acetyltransferase (metA, K00651): E. coli metA

Cross-references:
  RHEA: 22011
